L-methionine biosynthesis via salvage pathway in Salmonella agona (strain SL483)

Class: Amino-acid biosynthesis

Sub-pathway: S-methyl-5-thio-alpha-D-ribose 1-phosphate from S-methyl-5'-thioadenosine (hydrolase route)
Step 1 of 2: 5'-methylthioadenosine/S-adenosylhomocysteine nucleosidase, gene mtnN (SeAg_B0246), UniProt B5F8S1, EC 3.2.2.9
  S-adenosyl-L-homocysteine + H2O = S-(5-deoxy-D-ribos-5-yl)-L-homocysteine + adenine [RHEA:17805]
  S-methyl-5'-thioadenosine + H2O = 5-(methylsulfanyl)-D-ribose + adenine [RHEA:13617]
  5'-deoxyadenosine + H2O => 5-deoxy-D-ribose + adenine [RHEA:29859]
  Function: Catalyzes the irreversible cleavage of the glycosidic bond in both 5'-methylthioadenosine (MTA) and S-adenosylhomocysteine (SAH/AdoHcy) to adenine and the corresponding thioribose, 5'-methylthioribose and S-ribosylhomocysteine, respectively. Also cleaves 5'-deoxyadenosine, a toxic by-product of radical S-adenosylmethionine (SAM) enzymes, into 5-deoxyribose and adenine. Thus, is required for in vivo function of the radical SAM enzymes biotin synthase and lipoic acid synthase, that are inhibited by 5'-deoxyadenosine accumulation.
  Evidence for the pathway: by sequence model
